A drug

Properties:
- Formula: C16H15FN2O4
- Exact mass: 318.1016
- Mol weight: 318.30

Efficacy:
- Antibacterial, Nucleic acid biosynthesis inhibitor

Targets:
- DNA gyrase
- topoisomerase IV

Interactions:
- CYP inhibition: CYP1A2

Class:
- Antibacterial
- DG01550  Quinolone
- DG01549  Fluoroquinolone
- Metabolizing enzyme inhibitor
- DG01634  CYP1A2 inhibitor

The drug described above: Pazufloxacin (JAN/INN)
KEGG drug D01153

Classification:
- Anatomical Therapeutic Chemical (ATC) classification > J ANTIINFECTIVES FOR SYSTEMIC USE > J01 ANTIBACTERIALS FOR SYSTEMIC USE > J01M QUINOLONE ANTIBACTERIALS > J01MA Fluoroquinolones > J01MA18 Pazufloxacin
- Drug groups > Antibacterial > DG01550  Quinolone > DG01549  Fluoroquinolone > DG00629  Pazufloxacin
- Drug groups > Metabolizing enzyme inhibitor > DG01634  CYP1A2 inhibitor > DG00629  Pazufloxacin
- Antimicrobials > Antibacterials > Nucleic acid synthesis inhibitor > Fluoroquinolone
- Drug metabolizing enzymes and transporters [br08309.html] > Drug metabolizing enzymes

Comment:
- ATC code: J01MA18
- Chemical structure group: DG00629
- Product (DG00629): D05382<JP>

Cross-references:
- CAS: 127045-41-4
- PubChem: 7848216
- ChEBI: 31964
- LigandBox: D01153
- J-GLOBAL: J523.176K
